MRPL7 (SGD:S000002645)
Organism: Saccharomyces cerevisiae S288C
Type: Gene Ontology causal activity model

Annotated activities:
- MRPL7 acts in mitochondrial translation [curator inference: PMID 9151978]
- MRPL7 has structural constituent of ribosome [direct assay: PMID 9151978]
Other statements:
- MRPL7 (located in mitochondrion) [high throughput direct assay: PMID 24769239]
- MRPL7 (part of mitochondrial large ribosomal subunit) [direct assay: PMID 9151978]